Enzyme: Transferred to 1.14.14.126
EC 1.14.13.201
Class: Oxidoreductases > Acting on paired donors, with incorporation or reduction of molecular oxygen > With NADH or NADPH as one donor, and incorporation of one atom of oxygen into the other donor

## Reactions in KEGG
beta-Amyrin + 3 Oxygen + 3 [Reduced NADPH---hemoprotein reductase] <=> Oleanolic acid + 3 [Oxidized NADPH---hemoprotein reductase] + 4 H2O (R10924)
beta-Amyrin + Oxygen + [Reduced NADPH---hemoprotein reductase] <=> Erythrodiol + [Oxidized NADPH---hemoprotein reductase] + H2O (R10921)
Erythrodiol + Oxygen + [Reduced NADPH---hemoprotein reductase] <=> Oleanolic aldehyde + [Oxidized NADPH---hemoprotein reductase] + 2 H2O (R10922)
Oleanolic aldehyde + Oxygen + [Reduced NADPH---hemoprotein reductase] <=> Oleanolic acid + [Oxidized NADPH---hemoprotein reductase] + H2O (R10923)

## Comment
Transferred entry: beta-amyrin 28-monooxygenase. Now EC 1.14.14.126, beta-amyrin 28-monooxygenase

## History
EC 1.14.13.201 created 2015, deleted 2018
